Ortholog: gamma-aminobutyric acid receptor subunit epsilon
KEGG ortholog K05185
Symbol: GABRE

## Pathways
* Neuroactive ligand-receptor interaction (map04080)
* Neuroactive ligand signaling (map04082)
* Cadherin signaling (map04519)
* Retrograde endocannabinoid signaling (map04723)
* GABAergic synapse (map04727)
* map04900 (map04900)
* Morphine addiction (map05032)
* Nicotine addiction (map05033)

## Functional classification
* KEGG Orthology (KO) > Brite Hierarchies > Protein families: signaling and cellular processes > Ion channels
* Ion channels > Ligand-gated channels > GABA-A

## Genes in model organisms
* Homo sapiens (human): GABRE
* Mus musculus (house mouse): Gabre
* Rattus norvegicus (rat): Gabre

## Cross-references
* GO: 0004890
* TC: 1.A.9.5

## References
* Davies PA et al. Insensitivity to anaesthetic agents conferred by a class of GABA(A) receptor subunit. Nature 385:820-3 (1997) PMID:9039914
